An enzyme

## Reaction
  Random hydrolysis of (1->4)-beta-D-mannosidic linkages in mannans, galactomannans and glucomannans

## Reactions in KEGG
  1,4-beta-D-Mannan + (n-1) H2O <=> n D-Mannose (R01332)
  1,4-beta-D-Mannan + H2O <=> 1,4-beta-D-Mannooligosaccharide + 1,4-beta-D-Mannan (R08612)

## Pathways
  Fructose and mannose metabolism (map00051)
  Metabolic pathways (map01100)

The enzyme described above: mannan endo-1,4-beta-mannosidase
EC 3.2.1.78
Class: Hydrolases > Glycosylases > Glycosidases, i.e. enzymes that hydrolyse O- and S-glycosyl compounds
Systematic name: 4-beta-D-mannan mannanohydrolase
Also called: endo-1,4-beta-mannanase; endo-beta-1,4-mannase; beta-mannanase B; beta-1,4-mannan 4-mannanohydrolase; endo-beta-mannanase; beta-D-mannanase; 1,4-beta-D-mannan mannanohydrolase

## Orthologs
  mannan endo-1,4-beta-mannosidase (gmuG, K01218)
  mannan endo-1,4-beta-mannosidase (MAN, K19355): Arabidopsis MAN1, MAN2, AT3G10890, AT3G10900, AT3G30540, MAN5, MAN6, MAN7

## History
  EC 3.2.1.78 created 1972

## References
  Eriksson AFV. Purification and characterisation of a fungal beta-mannanase. Acta Chem Scand 22:1924-1934 (1968)
  REESE ET and SHIBATA Y. BETA-MANNANASES OF FUNGI. Can J Microbiol 11:167-83 (1965) PMID:14323029
